Enzyme: loganate O-methyltransferase
EC 2.1.1.50
Class: Transferases > Transferring one-carbon groups > Methyltransferases
Systematic name: S-adenosyl-L-methionine:loganate 11-O-methyltransferase
Also called: loganate methyltransferase; S-adenosyl-L-methionine:loganic acid methyltransferase

## Reaction
  S-adenosyl-L-methionine + loganate = S-adenosyl-L-homocysteine + loganin

## Reactions in KEGG
  S-Adenosyl-L-methionine + Secologanate <=> S-Adenosyl-L-homocysteine + Secologanin (R05834)
  S-Adenosyl-L-methionine + Loganate <=> S-Adenosyl-L-homocysteine + Loganin (R03554)

## Substrates
  S-adenosyl-L-methionine; loganate

## Products
  S-adenosyl-L-homocysteine; loganin

## Pathways
  Monoterpenoid biosynthesis (map00902)
  Biosynthesis of secondary metabolites (map01110)

## Comment
  Also acts on secologanate. Methylates the 11-carboxy group of the monoterpenoid loganate.

## Orthologs
  loganate O-methyltransferase (LAMT, K28464)

## History
  EC 2.1.1.50 created 1976

## References
  Madyastha KM et al. S-Adenosyl-L-methionine: loganic acid methyltransferase. A carboxyl-alkylating enzyme from Vinca rosea. J Biol Chem 248:2497-501 (1973) PMID:4698228
